Automatic matches of the figure's words to Homo sapiens gene names (unchecked): RARA, TH, STRA8, SYCP3
Automatic matches of the figure's words to Mus musculus gene names (unchecked): ras, am, Rara, Th, Stra8, Sycp3

Caption: Test the hypothetical mechanism with PPI network. RARα, mTOR and c-Kit locate at axis center considered as crucial proteins in this PPI network constituting with all protein in this study (A). Schematic representation of the mechanism in this study (B). We show that spermatogenesis markers is lower in cryptorchidism-infertiltiy testis, and partial restoration after treatment with RA 1 mg/kg in neonatal rats in vivo. RA may increase the abnormality autophagy level in cryptorchidism-infertility testis through PI3K-Akt-mTOR pathway via RARα. This mechanism is also confirmation after blocking RARα and intervention with RA with testicle culture in vitro.
Paper: Retinoic acid can improve autophagy through depression of the PI3K-Akt-mTOR signaling pathway via RARα to restore spermatogenesis in cryptorchid infertile rats. Chunlan Long, et al. Genes Dis. 2022 Sep;9(5):1368-1377. PMC9293722, F6
Pathway figure: Retinoic acid can improve autophagy through depression of the PI3K-Akt-mTOR signaling pathway via RARA to restore spermatogenesis in cryptorchid infertile rats
